Pathway figure: Effects of UVA and UVB radiation on skin tryptophan lead to pro-inflammatory pathways
Paper: Light Sensing beyond Vision: Focusing on a Possible Role for the FICZ/AhR Complex in Skin Optotransduction †. Tiziana Guarnieri, et al. Cells. 2024 Jul;13(13). PMC11240502, F1
Text mining of the figure suggests these Homo sapiens genes: EGFR, AHR, MT-CO2

Caption: The effects of UVA and UVB radiation on skin tryptophan lead to pro-inflammatory pathways. Following UVB exposure (right side), Trp is converted into FICZ, which binds to AhR. The binding-associated conformational modification leads to the dissociation of c-Src from the AhR inactivating complex. This tyrosine-kinase protein phosphorylates EGFR, whose activation initiates the downstream Ras-Raf-MEK-Erk 1/2 signaling pathway, thus leading to the transcriptional activation of the COX-2 gene. Activated AhR translocates to the nucleus, where it promotes the transcription of CYP1 genes. Exposure to UVA radiation (right side) sensitizes FICZ and promotes the generation of Reactive Oxygen Species (ROS), which activates EGFR in a ligand-independent feature. This triggers the downstream Ras-Rac-MEKs-p38 pathway, culminating in CREB (cAMP regulatory element binding protein) activation and translocation to the nucleus, where it triggers the transcriptional activation of the COX-2 gene. The figure was partly generated using Servier Medical Art, provided by Servier (https://www.servier.com) (Suresnes, France), licensed under a Creative Commons Attribution-NoDerivatives 4.0 International. The website (https://smart.servier.com) was accessed on 29 April 2024 [61]
